EC 3.1.1.29: aminoacyl-tRNA hydrolase (BRENDA) (part 1 of 3)
MetaCyc pathways: L-cysteine biosynthesis II (tRNA-dependent)

Protein in Saccharolobus solfataricus: studied in [de Pereda 2003, Fromant 2005a, Sharma 2014]; gene SSO0175 [Fromant 2003]; pth (Q980V1) (gene pth2) [Fromant 2005b]
Reaction and mechanism in Saccharolobus solfataricus: N-substituted aminoacyl-tRNA + H2O = N-substituted amino acid + tRNA (residues K18, D86, and T90 are essential for catalytic activity, they are located in the N-part of alpha1 and in the beta3-beta4 loop. K18 and D86, which form a salt bridge, might play a role in the catalysis thanks to their acid and basic functions, whereas the OH group of T90 could act as a nucleophile) [Fromant 2005b]
Natural substrates and products in Saccharolobus solfataricus: N-substituted aminoacyl-tRNA + H2O -> N-substituted amino acid + tRNA [de Pereda 2003, Fromant 2003, Sharma 2014]; diacetyl-lysyl-tRNALys + H2O -> diacetyl-lysine + tRNALys [Fromant 2003]
Substrates and products in Saccharolobus solfataricus: diacetyl-lysine-tRNA + H2O -> diacetyl-lysine + tRNA [de Pereda 2003, Fromant 2003]; 5'-dephosphorylated N,N-diacetyl-L-lysyl-tRNALys + H2O -> N,N-diacetyl-L-lysine + 5'-dephosphorylated tRNALys [Fromant 2003]; 5'-dephosphorylated N-formyl-L-methionyl-tRNA + H2O -> N-formyl-L-methionine + 5'-dephosphorylated tRNA [Fromant 2003]; acetyl-histidine-tRNA + H2O -> acetyl-histidine + tRNA [Fromant 2003]; acetyl-histidyl-tRNAHis + H2O -> acetyl-histidine + tRNAHis [Fromant 2003]; D-tyrosine-tRNA + H2O -> D-tyrosine + tRNA [Fromant 2003]; dephosphorylated diacyl-lysine-tRNA + H2O -> diacyl-lysine + dephosphorylated tRNA [Fromant 2003]; dephosphorylated formyl-Met-tRNAfMet + H2O -> formyl-Met + dephosphorylated tRNAfMet [Fromant 2003]; dephosphorylated formyl-methioninyl-tRNA + H2O -> formyl-methionine + dephosphorylated tRNA [Fromant 2003]; diacetyl-Lys-tRNALys + H2O -> diacetyl-Lys + tRNA (diacetyl-Lys-tRNALys from E. coli) [Fromant 2003]; diacetyl-lysyl-tRNALys + H2O -> diacetyl-lysine + tRNALys (Escherichia coli diacetyl-lysyl-tRNALys, phosphorylated and dephosphorylated substrate) [Fromant 2003]; formyl-Met-tRNAfMet + H2O -> formyl-Met + tRNAfMet [Fromant 2003]; formyl-methionine-tRNA + H2O -> formyl-methionine + tRNA [Fromant 2003]; formyl-methioninyl-tRNA + H2O -> formyl-methionine + tRNA [Fromant 2003]; formyl-methionyl-tRNAfMet + H2O -> formyl-methionine + tRNAfMet (Escherichia coli formyl-methionyltRNAfMet, phosphorylated and dephosphorylated substrate) [Fromant 2003]; the enzyme is involved in the recycling of peptidyl-tRNA, it shows poor D-aminoacyl-tRNA hydrolysis [Fromant 2003]; N-acetyl-His-tRNA + H2O -> N-acetyl-His + tRNA [Fromant 2003]; diacetyl-lysyl-tRNALys -> diacetyl-Lys + tRNALys [Fromant 2005a]; no activity with N-formyl-methionyl-tRNA [Sharma 2014]
Metals and ions in Saccharolobus solfataricus: K+ (0.3 mM, 77fold activation) [Fromant 2003]; KCl (300 mM, 77fold activation) [Fromant 2003]; KCl (activates about 80fold, optimally at 300 mM) [Fromant 2003]; Mg2+ (40 mM MgCl2, about 88fold activation) [Fromant 2003]; Mg2+ (activates about 80fold, optimally at 40 mM) [Fromant 2003]; MgCl2 (40 mM, approx. 88fold activation) [Fromant 2003]
Activators (+) in Saccharolobus solfataricus: spermidine (0.1 mM spermidine HCl, 73fold activation) [Fromant 2003]; spermidine-HCl (0.1 mM, 73fold activation) [Fromant 2003]; spermidine-HCl (activates about 80fold, optimally at 0.1 mM) [Fromant 2003]
Inhibitors (-) in Saccharolobus solfataricus: non-esterified tRNALys [Fromant 2003]; tRNA (unfractionated Escherichia coli tRNA; unfractionated from Escherichia coli) [Fromant 2003]; tRNA-formyl-methionine (from Escherichia coli) [Fromant 2003]; tRNA-lysine (from Escherichia coli) [Fromant 2003]; tRNAfMet (tRNAfMet from Escherichia coli) [Fromant 2003]; tRNALys (tRNALys from Escherichia coli) [Fromant 2003]; Uncharged tRNA (e.g. from Escherichia coli, at concentrations of 0.01 mM or above) [Fromant 2003]
Ki in Saccharolobus solfataricus: 0.00005 mM for tRNALys (pH 7.5, 50°C, tRNALys from Escherichia coli) [Fromant 2003]; 0.00005 mM for tRNA-lysine (tRNA-lysine from Escherichia coli, 50°C, pH 7.5) [Fromant 2003]; 0.00005 mM for non-esterified tRNALys (pH 7.5, 50°C, recombinant enzyme) [Fromant 2003]; 0.000095 mM for tRNA (pH 7.5, 50°C, unfractionated Escherichia coli tRNA) [Fromant 2003]; 0.000095 mM for tRNA (unfractionated tRNA from Escherichia coli, 50°C, pH 7.5) [Fromant 2003]; 0.0001 mM for tRNA-formyl-methionine (tRNA-ormyl-methionine from Escherichia coli, 50°C, pH 7.5) [Fromant 2003]; 0.0001 mM for Uncharged tRNA (pH 7.5, 50°C, recombinant enzyme) [Fromant 2003]; 0.00011 mM for tRNAformylMet (pH 7.5, 50°C, tRNAformylMet from Escherichia coli) [Fromant 2003]; 0.00011 mM for tRNAfMet (pH 7.5, 50°C, recombinant enzyme) [Fromant 2003]
KM in Saccharolobus solfataricus: 0.000011 mM for diacetyl-lysine-tRNA (27°C, pH 7.5) [de Pereda 2003]; 0.0000028 mM for diacetyl-Lys-tRNALys (pH 7.5, 50°C, dephosphorylated diacetyl-Lys-tRNALys) [Fromant 2003]; 0.0000028 mM for diacetyl-lysyl-tRNALys (dephosphorylated substrate, pH 7.5, 50°C, recombinant enzyme) [Fromant 2003]; 0.000003 mM for dephosphorylated diacyl-lysine-tRNA (50°C, pH 7.5) [Fromant 2003]; 0.000011 mM for diacetyl-Lys-tRNALys (pH 7.5, 50°C) [Fromant 2003]; 0.000011 mM for diacetyl-lysine-tRNA (50°C, pH 7.5) [Fromant 2003]; 0.000011 mM for diacetyl-lysyl-tRNALys (pH 7.5, 50°C, recombinant enzyme) [Fromant 2003]; 0.000012 mM for formyl-Met-tRNAfMet (pH 7.5, 50°C) [Fromant 2003]; 0.000012 mM for formyl-methionyl-tRNA (50°C, pH 7.5) [Fromant 2003]; 0.000012 mM for formyl-methionyl-tRNAfMet (pH 7.5, 50°C, recombinant enzyme) [Fromant 2003]; 0.000016 mM for acetyl-His-tRNAHis (pH 7.5, 50°C) [Fromant 2003]; 0.000016 mM for acetyl-histidyl-tRNA (50°C, pH 7.5) [Fromant 2003]; 0.000016 mM for acetyl-histidyl-tRNAHis (pH 7.5, 50°C, recombinant enzyme) [Fromant 2003]; 0.00003 mM for dephosphorylated formyl-methioninyl-tRNA (50°C, pH 7.5) [Fromant 2003]; 0.00003 mM for dephosphorylated formyl-Met-tRNAfMet (pH 7.5, 50°C, dephosphorylated formyl-Met-tRNAfMet) [Fromant 2003]; 0.00003 mM for formyl-methionyl-tRNAfMet (dephosphorylated substrate, pH 7.5, 50°C, recombinant enzyme) [Fromant 2003]; 0.9 mM for diacetyl-lysyl-tRNALys (pH 7.5, 50°C, mutant enzyme T98A) [Fromant 2005a]; 1.6 mM for diacetyl-lysyl-tRNALys (pH 7.5, 50°C, mutant enzyme Q22A) [Fromant 2005a]; 2.9 mM for diacetyl-lysyl-tRNALys (pH 7.5, 50°C, mutant enzyme Q54A) [Fromant 2005a]; 3.2 mM for diacetyl-lysyl-tRNALys (pH 7.5, 50°C, mutant enzyme K56A) [Fromant 2005a]; 4.4 mM for diacetyl-lysyl-tRNALys (pH 7.5, 50°C, mutant enzyme H25A) [Fromant 2005a]; 5.3 mM for diacetyl-lysyl-tRNALys (pH 7.5, 50°C, mutant enzyme K18A) [Fromant 2005a]; 5.4 mM for diacetyl-lysyl-tRNALys (pH 7.5, 50°C, mutant enzyme D86A) [Fromant 2005a]; 6.7 mM for diacetyl-lysyl-tRNALys (pH 7.5, 50°C, mutant enzyme D86A/K18A) [Fromant 2005a]; 7.2 mM for diacetyl-lysyl-tRNALys (pH 7.5, 50°C, mutant enzyme T90A) [Fromant 2005a]; 9.1 mM for diacetyl-lysyl-tRNALys (pH 7.5, 50°C, wild-type enzyme) [Fromant 2005a]; 12.8 mM for diacetyl-lysyl-tRNALys (pH 7.5, 50°C, mutant enzyme K118A) [Fromant 2005a]
kcat in Saccharolobus solfataricus: 1.8 s-1 for diacetyl-lysine-tRNA (27°C, pH 7.5) [de Pereda 2003]; 0.86 s-1 for diacetyl-Lys-tRNALys (pH 7.5, 50°C, dephosphorylated diacetyl-Lys-tRNALys) [Fromant 2003]; 0.86 s-1 for dephosphorylated diacyl-lysine-tRNA (50°C, pH 7.5) [Fromant 2003]; 0.86 s-1 for diacetyl-lysyl-tRNALys (dephosphorylated substrate, pH 7.5, 50°C, recombinant enzyme) [Fromant 2003]; 1.8 s-1 for diacetyl-Lys-tRNALys (pH 7.5, 50°C) [Fromant 2003]; 1.8 s-1 for diacetyl-lysine-tRNA (50°C, pH 7.5) [Fromant 2003]; 1.8 s-1 for diacetyl-lysyl-tRNALys (pH 7.5, 50°C, recombinant enzyme) [Fromant 2003]; 3 s-1 for formyl-Met-tRNAfMet (pH 7.5, 50°C) [Fromant 2003]; 3 s-1 for formyl-methionyl-tRNA (50°C, pH 7.5) [Fromant 2003]; 3 s-1 for dephosphorylated formyl-methioninyl-tRNA (50°C, pH 7.5) [Fromant 2003]; 3 s-1 for formyl-methioninyl-tRNA (50°C, pH 7.5) [Fromant 2003]; 3 s-1 for formyl-methionyl-tRNAfMet (phosphorylated and dephosphorylated substrate, pH 7.5, 50°C, recombinant enzyme) [Fromant 2003]; 3.4 s-1 for acetyl-His-tRNA (pH 7.5, 50°C) [Fromant 2003]; 3.4 s-1 for acetyl-histidyl-tRNA (50°C, pH 7.5) [Fromant 2003]; 3.4 s-1 for acetyl-histidyl-tRNAHis (pH 7.5, 50°C, recombinant enzyme) [Fromant 2003]; 6.08 s-1 for dephosphorylated diacyl-lysine-tRNA (50°C, pH 7.5) [Fromant 2003]; 0.002 s-1 for diacetyl-lysyl-tRNALys (pH 7.5, 50°C, mutant enzyme D86A/K18A) [Fromant 2005a]; 0.002 s-1 for diacetyl-lysyl-tRNALys (pH 7.5, 50°C, mutant enzyme K18A) [Fromant 2005a]; 0.0025 s-1 for diacetyl-lysyl-tRNALys (pH 7.5, 50°C, mutant enzyme D86A) [Fromant 2005a]; 0.02 s-1 for diacetyl-lysyl-tRNALys (pH 7.5, 50°C, mutant enzyme T90A) [Fromant 2005a]; 0.06 s-1 for diacetyl-lysyl-tRNALys (pH 7.5, 50°C, mutant enzyme Q22A) [Fromant 2005a]; 0.06 s-1 for diacetyl-lysyl-tRNALys (pH 7.5, 50°C, mutant enzyme T98A) [Fromant 2005a]; 0.07 s-1 for diacetyl-lysyl-tRNALys (pH 7.5, 50°C, mutant enzyme K56A) [Fromant 2005a]; 0.1 s-1 for diacetyl-lysyl-tRNALys (pH 7.5, 50°C, mutant enzyme H25A) [Fromant 2005a]; 0.27 s-1 for diacetyl-lysyl-tRNALys (pH 7.5, 50°C, mutant enzyme Q54A) [Fromant 2005a]; 1.8 s-1 for diacetyl-lysyl-tRNALys (pH 7.5, 50°C, wild-type enzyme) [Fromant 2005a]; 2.2 s-1 for diacetyl-lysyl-tRNALys (pH 7.5, 50°C, mutant enzyme K118A) [Fromant 2005a]
Specific activity in Saccharolobus solfataricus: 0.078 µmol/min/mg (substrate D-tyrosyl-tRNA, 37°C, pH 7.5) [Fromant 2003]; 4.14 µmol/min/mg [Fromant 2003]; 4.14 µmol/min/mg (purified recombinant enzyme) [Fromant 2003]; 31.8 µmol/min/mg (substrate diacetyl-lysine tRNA, 37°C, pH 7.5) [Fromant 2003]
Function in Saccharolobus solfataricus: physiological function (peptidyl-tRNA hydrolase is an essential enzyme which acts as one of the rescue factors of the stalled ribosomes. This enzyme is required for rapid clearing of the peptidyl-tRNAs, the accumulation of which in the cell leads to cell death) [Sharma 2014]
Variants in Saccharolobus solfataricus: D86A (kcat/Km for diacetyl-lysyl-tRNALys is 0.22% of wild-type value) [Fromant 2005a]; D86A/K18A (kcat/Km for diacetyl-lysyl-tRNALys is 0.17% of wild-type value) [Fromant 2005a]; H25A (kcat/Km for diacetyl-lysyl-tRNALys is 13% of wild-type value) [Fromant 2005a]; K118A (kcat/Km for diacetyl-lysyl-tRNALys is 87% of wild-type value) [Fromant 2005a]; K18A (kcat/Km for diacetyl-lysyl-tRNALys is 0.2% of wild-type value) [Fromant 2005a]; K56A (kcat/Km for diacetyl-lysyl-tRNALys is 12% of wild-type value) [Fromant 2005a]; Q22A (kcat/Km for diacetyl-lysyl-tRNALys is 20% of wild-type value) [Fromant 2005a]; Q54A (kcat/Km for diacetyl-lysyl-tRNALys is 47% of wild-type value) [Fromant 2005a]; T90A (kcat/Km for diacetyl-lysyl-tRNALys is 1.4% of wild-type value) [Fromant 2005a]; T98A (kcat/Km for diacetyl-lysyl-tRNALys is 34% of wild-type value) [Fromant 2005a]
Subunits in Saccharolobus solfataricus: x * 15000, SDS-PAGE [Fromant 2003]; dimer (2 * 13100, deduced from nucleotide sequence) [Fromant 2003]; dimer (2 * 15000, recombinant enzyme, SDS-PAGE) [Fromant 2003]; dimer (crystal structure analysis, three-dimensional structure, each protomer is made of a mixed five-stranded beta-sheet surrounded by two groups of two alpha-helices, the dimer interface is mainly formed by van der Waals interactions between hydrophobic residues belonging to the two N-terminal R1 helices contributed by two protomers, overview) [Fromant 2005b]; monomer [Sharma 2014]
Molecular weight in Saccharolobus solfataricus: 13100 Da (2 * 13100, deduced from nucleotide sequence) [Fromant 2003]; 15000 Da (x * 15000, SDS-PAGE) [Fromant 2003]; 15000 Da (2 * 15000, recombinant enzyme, SDS-PAGE) [Fromant 2003]; 25000 Da (gel filtration) [Fromant 2003]; 25000 Da (recombinant enzyme, gel filtration) [Fromant 2003]
pH optimum in Saccharolobus solfataricus: 7.5 (assay at) [Fromant 2003]
Temperature optimum in Saccharolobus solfataricus: 50 °C (assay at) [Fromant 2003]
Crystal structure in Saccharolobus solfataricus: hanging drop vapour diffusion method, 1.8 A resolution [Fromant 2005a]; purified recombinant enzyme, hanging drop vapour diffusion method, 24°C, 0.0027 ml of 1.3 mg/ml protein in 20 mM Tris-HCl, pH 7.0, 0.1 mM EDTA, and 10 mM 2-mercaptoethanol are mixed with 0.0007 ml of 11 mg/ml tRNAfMet solution and 0.002 ml of reservoir solution containing 0.8 M LiSO4 and 1.6% PEG 8000, crystallization of tRNA free crystals within a few days, X-ray diffraction structure determination and analysis of native and HgBr2-containing crystals at 1.8-3.0 A resolution, modeling [Fromant 2005b]
Cloning in Saccharolobus solfataricus: expression in Escherichia coli [Fromant 2003]; gene SS00175, DNA and amino acid sequence determination and analysis, complementation of an enzyme-deficient Escherichia coli mutant strain, and of two Saccharomyces cerevisiae gene YHR189w or YBL057c disruption mutants, overview, expression of PTH in Escherichia coli strain XL 1-Blue [Fromant 2003]; pth2 gene, expression in Escherichia coli [Fromant 2005b]
Purification in Saccharolobus solfataricus: recombinant PTH, heat, ammonium sulfate, Superdex 75, HI-Propyl, SP-Sepharose [Fromant 2003]; recomninant PTH from Escherichia coli strain XL 1-Blue 8500fold by ultracentrifugation, heat treatment, ammonium sulfate fractionation, gel filtration, hydrophobic interaction chromatography, and ion exchange chromatography to homogeneity [Fromant 2003]; wild-type and mutant enzymes [Fromant 2005a]
Names used in Saccharolobus solfataricus: Pth2 [de Pereda 2003]; peptidyl-tRNA hydrolase [Fromant 2003, Fromant 2005b, Sharma 2014]; PTH [Fromant 2003]; YbaK [Fromant 2005a]; suPth2 [Fromant 2005b]; SSO0175 (locus name) [Sharma 2014]

Protein in Escherichia coli: MRE 600 [Paulin 1968]; studied in [Vogel 1971, de Pereda 2003, Fromant 2003, Refugio Garcia-Villegas 1991, Schmitt 1997b, Goodall 2004, Singh 2004, Sharma 2014, McFeeters 2012]; construction of a bacterial strain overexpressing the enzyme [Dutka 1993]; pth (P0A7D1) (wild-type and mutant enzymes N10A, H20A, M67A, F66A, D93A, H113A, K142A) [Schmitt 1997a]; essential gene [Menez 2001]; mutant strain with temperature-sensitive Pth, gene pth [Das 2006]; mutant strain AA7852 with temperature-sensitive Pth, gene pthTs [Vivanco-Dominguez 2006]; pth (P0A7D1) [Giorgi 2011, Ito 2012]
Reaction and mechanism in Escherichia coli: N-substituted aminoacyl-tRNA + H2O = N-substituted amino acid + tRNA (reaction mechanism, active-site residues N10, H20 and D93 are crucial for catalysis) [Das 2006]
Natural substrates and products in Escherichia coli: N-substituted aminoacyl-tRNA + H2O -> N-substituted amino acid + tRNA [de Pereda 2003, Fromant 2003, Goodall 2004, Sharma 2014, Ito 2012]; N-substituted aminoacyl-tRNA + H2O -> N-substituted amino acid + tRNA (the enzyme or an element directly controlled by the enzyme, is the target for the lethal effect by bacterophage lambda) [Refugio Garcia-Villegas 1991]; N-substituted aminoacyl-tRNA + H2O -> N-substituted amino acid + tRNA (Pth recycles N-acetyl-aminoacyl tRNAs and peptidyl-tRNAs by cleaving the ester bond between tRNA and peptide) [Menez 2001]; the enzyme plays a central role and is indispensable in Escherichia coli [Singh 2004]; genetic interactions and the mechanism of peptidyl-tRNA drop-off of translating ribosomes leading to accumutaion of peptidyl-tRNA, overview [Das 2006]; peptidyl-tRNAL + H2O -> peptide + tRNA (Pth is a key protein at the crossroads to the function of several translational factors, accumulation of peptidyl-tRNA in the cells leads to depletion of aminoacyl-tRNA pools and halts protein biosynthesis, it is vital for cells to maintain Pth activity to deal with the pollution of peptidyl-tRNAs generated during the initiation, elongation and termination steps of protein biosynthesis, overview) [Das 2006]; peptidyl-tRNALys + H2O -> peptide + tRNALys (accumulation of peptidyl-tRNA due to enzyme misfunction is toxic to the cells, overproduction of tRNALys suppresses the effects of pthTs mutation at 41°C but not at 43°C, and increases the levels of aminoacyl-tRNA) [Vivanco-Dominguez 2006]
Substrates and products in Escherichia coli: very slow hydrolysis of denatured N-acetyl-aminoacyl-tRNA, no hydrolysis of partly deaminated N-acetyl-Val-tRNA [Paulin 1968]; N-acetyl-Leu-Gly-tRNA + H2O -> N-acetyl-Leu-Gly + tRNA [Paulin 1968]; N-acetyl-Leu-tRNA + H2O -> N-acetyl-Leu + tRNA [Paulin 1968]; N-acetyl-Phe-Phe-tRNA + H2O -> N-acetyl-Phe-Phe + tRNA [Paulin 1968]; N-acetyl-Phe-tRNA + H2O -> N-acetyl-Phe + tRNA (enzyme with broad specificity) [Paulin 1968]; N-acetyl-Phe-Val-tRNA + H2O -> N-acetyl-Phe-Val + tRNA [Paulin 1968]; N-acetyl-Val-tRNA + H2O -> N-acetyl-Val + tRNA [Paulin 1968]; N-formyl-Val-tRNA + H2O -> N-formyl-Val + tRNA (reaction at a lower rate than with the N-acetyl derivative) [Paulin 1968]; Phe-Phe-tRNA + H2O -> Phe-Phe + tRNA [Paulin 1968]; phenyllactyl-Phe-tRNA + H2O -> phenyllactyl-Phe + tRNA [Paulin 1968]; poly-Val-tRNA + H2O -> poly-Val + tRNA [Paulin 1968]; N-carbobenzyloxy-Phe-tRNA + H2O -> N-carbobenzyloxy-Phe + tRNA [Vogel 1971]; diacetyl-lysine-tRNA + H2O -> diacetyl-lysine + tRNA [de Pereda 2003, Fromant 2003]; D-tyrosine-tRNA + H2O -> D-tyrosine + tRNA [Fromant 2003]; Met-tRNAMet + H2O -> Met + tRNAMet [Dutka 1993]; derivatives of tRNAMetf with various combinations of bases at position 1 and 72 in the acceptor stem have been produced, aminoacylated and chemically acetylated. TrNAmetd derivatives with either C1A72, c1C72, U1G72, U1C72 or A1C72 behave as poor substrates of the enzyme compared to those with C1G72, U1A72, G1C72, A1U72 or G1U72 [Dutka 1993]; N-acetyl-Met-tRNA + H2O -> N-acetyl-Met + tRNA [Dutka 1993]; Val-tRNAVal + H2O -> Val + tRNAVal [Dutka 1993]; diacetyl-Lys-tRNALys + H2O -> diacetyl-Lys + tRNA [Schmitt 1997a]; Oregon Green-methionine-tRNA + H2O -> Oregon Green-methionine + tRNA [Goodall 2004]; N-substituted aminoacyl-tRNA + H2O -> N-substituted amino acid + tRNA [Menez 2001]; peptidyl-tRNAL + H2O -> peptide + tRNA (Pth prefers substrates with two or more peptide bonds compared to those with a single peptide bond) [Das 2006]; peptidyl-tRNALys + H2O -> peptide + tRNALys [Vivanco-Dominguez 2006]; 2'(3')-O-L-(N,N-diacetyl-lysinyl)adenosine + H2O -> ? (minimalist substrate) [Giorgi 2011]; diacetyl-lysyl-tRNALys + H2O -> diacetyl-lysine + tRNALys (diacetyl-lysyl-tRNALys is hydrolyzed by the wild type enzyme 360fold more efficiently than Lys-tRNALys) [Giorgi 2011]; L-Lys-tRNALys + H2O -> L-lysine + tRNALys [Giorgi 2011]; no activity with N-formyl-methionyl-tRNA [Sharma 2014]; N-acetyl-Ala-tRNA(Ala) + H2O -> N-acetyl-Ala + tRNA(Ala) [Ito 2012]
Metals and ions in Escherichia coli: Mn2+ (the enzyme almost completely inactive in absence of divalent cations. Mn2+ is partly effective, optimal concentration is about 0.2-0.5 mM) [Dutka 1993]
Inhibitors (-) in Escherichia coli: 70 S ribosome (free N-carbobenzyloxy-Phe-tRNA is rapidly cleaved by the enzyme. When bound to a 30 S ribosome in the presence of poly(U), the substrate is hydrolyzed rapidly as when free. The addition of 50 S ribosomal subunits to form the 70S ribosomal binding complex protects the bound substrate from the enzyme) [Vogel 1971]; diethyldicarbonate (0.5 mM, 90% inactivation after 10 min, activity can be recovered to 41% of initial activity by treatment wit 200 mM hydroxylamine) [Goodall 2004]; 3'-L-(N,N-diacetyl-lysinyl)amino-3'-deoxyadenosine [Giorgi 2011]
Ki in Escherichia coli: 12 mM for 3'-L-(N,N-diacetyl-lysinyl)amino-3'-deoxyadenosine (at pH 6.0, with 50 mM sodium acetate and 200 mM NaCl, at 28°C) [Giorgi 2011]
KM in Escherichia coli: 0.006 mM for diacetyl-lysine-tRNA (27°C, pH 7.5) [de Pereda 2003]; effect of mutations altering the 1-72 pair of E. coli tRNAMetf on the Km-value [Dutka 1993]; 0.0022 mM for N-acetyl-Met-tRNA (pH 7.0, 37°C) [Dutka 1993]; 0.0041 mM for diacetyl-Lys-tRNALys (pH 7.5, 28°C, mutant enzyme M67A) [Schmitt 1997a]; 0.006 mM for diacetyl-Lys-tRNALys (pH 7.5, 28°C, wild-type enzyme) [Schmitt 1997a]; 0.0066 mM for diacetyl-Lys-tRNALys (pH 7.5, 28°C, mutant enzyme N10A) [Schmitt 1997a]; 0.0069 mM for diacetyl-Lys-tRNALys (pH 7.5, 28°C, mutant enzyme F66A) [Schmitt 1997a]; 0.0088 mM for diacetyl-Lys-tRNALys (pH 7.5, 28°C, mutant enzyme H113A) [Schmitt 1997a]; 0.01 mM for diacetyl-Lys-tRNALys (pH 7.5, 28°C, mutant enzyme D93A) [Schmitt 1997a]; 0.024 mM for diacetyl-Lys-tRNALys (pH 7.5, 28°C, 5'-dephosphoylated diacetyl-Lys-tRNALys, wild-type enzyme) [Schmitt 1997a]; 0.0055 mM for Oregon Green-methionine-tRNA (25°C, pH 7.5) [Goodall 2004]; 0.00471 mM for N-acetyl-Ala-tRNA(Ala) (wild type enzyme, in 20 mM HEPES-KOH (pH 7.6), 10 mM MgCl2, at 28°C) [Ito 2012]; 0.0134 mM for N-acetyl-Ala-tRNA(Ala) (mutant enzyme N185A, in 20 mM HEPES-KOH (pH 7.6), 10 mM MgCl2, at 28°C) [Ito 2012]; 0.0171 mM for N-acetyl-Ala-tRNA(Ala) (mutant enzyme H188A, in 20 mM HEPES-KOH (pH 7.6), 10 mM MgCl2, at 28°C) [Ito 2012]; 0.0269 mM for N-acetyl-Ala-tRNA(Ala) (mutant enzyme N185A/H188A, in 20 mM HEPES-KOH (pH 7.6), 10 mM MgCl2, at 28°C) [Ito 2012]
kcat in Escherichia coli: 3.6 s-1 for diacetyl-lysine-tRNA (27°C, pH 7.5) [de Pereda 2003]; effect of mutations altering the 1-72 pair of E. coli tRNAMetf on the turnover-number [Dutka 1993]; 0.7 s-1 for N-acetyl-Met-tRNA (pH 7.0, 37°C) [Dutka 1993]; 0.028 s-1 for diacetyl-Lys-tRNALys (pH 7.5, 28°C, mutant enzyme N10A) [Schmitt 1997a]; 0.05 s-1 for diacetyl-Lys-tRNALys (pH 7.5, 28°C, mutant enzyme D93A) [Schmitt 1997a]; 0.17 s-1 for diacetyl-Lys-tRNALys (pH 7.5, 28°C, mutant enzyme M67A) [Schmitt 1997a]; 0.85 s-1 for diacetyl-Lys-tRNALys (pH 7.5, 28°C, 5'-dephosphoylated diacetyl-Lys-tRNALys, wild-type enzyme) [Schmitt 1997a]; 0.9 s-1 for diacetyl-Lys-tRNALys (pH 7.5, 28°C, mutant enzyme F66A) [Schmitt 1997a]; 1.2 s-1 for diacetyl-Lys-tRNALys (pH 7.5, 28°C, mutant enzyme H113A) [Schmitt 1997a]; 3.6 s-1 for diacetyl-Lys-tRNALys (pH 7.5, 28°C, wild-type enzyme) [Schmitt 1997a]; 9.3 s-1 for Oregon Green-methionine-tRNA (25°C, pH 7.5) [Goodall 2004]; 5.8 s-1 for N-acetyl-Ala-tRNA(Ala) (mutant enzyme N185A, in 20 mM HEPES-KOH (pH 7.6), 10 mM MgCl2, at 28°C) [Ito 2012]; 7.93 s-1 for N-acetyl-Ala-tRNA(Ala) (mutant enzyme H188A, in 20 mM HEPES-KOH (pH 7.6), 10 mM MgCl2, at 28°C) [Ito 2012]; 8.7 s-1 for N-acetyl-Ala-tRNA(Ala) (mutant enzyme N185A/H188A, in 20 mM HEPES-KOH (pH 7.6), 10 mM MgCl2, at 28°C) [Ito 2012]; 11.7 s-1 for N-acetyl-Ala-tRNA(Ala) (wild type enzyme, in 20 mM HEPES-KOH (pH 7.6), 10 mM MgCl2, at 28°C) [Ito 2012]
kcat/KM in Escherichia coli: 0.51 mM-1 s-1 for 2'(3')-O-L-(N,N-diacetyl-lysinyl)adenosine (wild type enzyme, 28°C, 20 mM Tris-HCl (pH 7.5), 10 mM MgCl2, 0.1 mM EDTA, 0.1 mM dithiothreitol) [Giorgi 2011]
Specific activity in Escherichia coli: 0.15 µmol/min/mg (substrae D-tyrosyl-tRNA) [Fromant 2003]; 30 µmol/min/mg (substrate diacetyl-lysine-tRNA) [Fromant 2003]
Function in Escherichia coli: physiological function (peptidyl-tRNA hydrolase is an essential enzyme which acts as one of the rescue factors of the stalled ribosomes. This enzyme is required for rapid clearing of the peptidyl-tRNAs, the accumulation of which in the cell leads to cell death) [Sharma 2014]; malfunction (since build-up of peptidyl-tRNAs is toxic, defects in enzyme function result in cell death) [McFeeters 2012]; physiological function (the enzyme removes the peptide portion from peptidyl-tRNA, returning free tRNAs to participate in translation) [McFeeters 2012]
Source tissue in Escherichia coli: mutant strain AA7852 with temperature-sensitive Pth grown at 32°C and at 41°C [Vivanco-Dominguez 2006]
Variants in Escherichia coli: D93A (turnover-number is 0.1% of the turnover-number for wild-type enzyme, Km-value for diacetyl-Lys-tRNALys is 1.67fold higher than the Km-value for the wild-type enzyme) [Schmitt 1997a]; F66A (turnover-number is 26% of the turnover-number for wild-type enzyme, Km-value for diacetyl-Lys-tRNALys is 1.15fold higher than the Km-value for the wild-type enzyme) [Schmitt 1997a]; H113A (turnover-number is 33% of the turnover-number for wild-type enzyme, Km-value for diacetyl-Lys-tRNALys is 1.46fold higher than the Km-value for the wild-type enzyme) [Schmitt 1997a]; H20A (no activity measurable with diacetyl-Lys-tRNALys) [Schmitt 1997a]; K142A (turnover-number is 24% of the turnover-number for wild-type enzyme, Km-value for diacetyl-Lys-tRNALys is 4fold higher than the Km-value for the wild-type enzyme) [Schmitt 1997a]; M67A (turnover-number is 4.7% of the turnover-number for wild-type enzyme, Km-value for diacetyl-Lys-tRNALys is 70% of the Km-value for the wild-type enzyme) [Schmitt 1997a]; N10A (turnover-number is 0.7% of the turnover-number for wild-type enzyme, Km-value for diacetyl-Lys-tRNALys is 1.1fold higher than the Km-value for the wild-type enzyme) [Schmitt 1997a]; D93N (4% of wild-type kcat) [Goodall 2004]; H20N (no activity) [Goodall 2004]; H20Q (no activity) [Goodall 2004]; K103Q (54% of wild-type kcat) [Goodall 2004]; K103R (68% of wild-type kcat) [Goodall 2004]; K103S (28% of wild-type kcat) [Goodall 2004]; K105Q (20% of wild-type kcat) [Goodall 2004]; K105R (26% of wild-type kcat) [Goodall 2004]; K105S (16% of wild-type kcat) [Goodall 2004]; K113Q (98% of wild-type kacat) [Goodall 2004]; M67E (0.5% of wild-type kcat) [Goodall 2004]; N10D (0.05% of wild-type kcat) [Goodall 2004]; excess of charged tRNALys maintains low levels of peptidyl-tRNA hydrolase in pth mutants at a non-permissive temperature, strain AA7852 phenotype and levels of aminoacyl- and peptidyl-tRNAs, overproduction of tRNALys suppresses the effects of pthTs mutation at 41°C but not at 43°C, and increases the levels of aminoacyl-tRNA, overview [Vivanco-Dominguez 2006]; H20A (the mutant is unable to hydrolyze 2'(3')-O-L-(N,N-diacetyl-lysinyl)adenosine) [Giorgi 2011]; N10A (the mutant shows strongly reduced activity with diacetyl-lysyl-tRNALys and L-Lys-tRNALys compared to the wild type enzyme) [Giorgi 2011]; N10D (the mutant shows strongly reduced activity with diacetyl-lysyl-tRNALys and L-Lys-tRNALys compared to the wild type enzyme) [Giorgi 2011]; H188A (the mutation results in a 5.4fold decrease in the kcat/Km value compared to the wild type enzyme) [Ito 2012]
Variants in Escherichia coli: N185A (the mutation results in a 5.7fold decrease in the kcat/Km value compared to the wild type enzyme) [Ito 2012]; N185A/H188A (the mutation results in a 7.7fold decrease in the kcat/Km value compared to the wild type enzyme) [Ito 2012]
Subunits in Escherichia coli: monomer [Sharma 2014]
pI in Escherichia coli: 10 (isoelectric focusing) [Dutka 1993]
Crystal structure in Escherichia coli: crystallization using polyethylene glycol as precipitant and isopropanol as additive, crystal structure at 1.2 A [Schmitt 1997a]; crystallization by using polyethylene glycol as precipitant, recombinant enzyme [Schmitt 1997b]; crystal structure at 1.3 A resolution [Goodall 2004]; crystal structure analysis [Das 2006]; in complex with the tRNA CCA-acceptor-TpsiC domain of tRNAAla, sitting drop vapor diffusion method, using 100 mM sodium acetate buffer (pH 5.2), 20% (w/v) 1,4-butanediol and 30 mM glycyl-glycylglycine, at 20°C [Ito 2012]
Cloning in Escherichia coli: expression in Escherichia coli [Goodall 2004]; expressed in Escherichia coli strain K37DELTArecAlambdaDE3 [Giorgi 2011]; expressed in Escherichia coli BL21(DE3) cells [Ito 2012]
Purification in Escherichia coli: wild-type and mutant enzymes N10A, H20A, M67A, F66A, D93A, H113A, K142A [Schmitt 1997a]; recombinant Pth [Goodall 2004]; ammonium sulfate precipitation [Giorgi 2011]; Ni-chelating column chromatography [Ito 2012]
Application in Escherichia coli: drug development (Pth is a potential drug target to control eubacterial infections) [Das 2006]
Names used in Escherichia coli: PTH [de Pereda 2003, Fromant 2003, Goodall 2004, Menez 2001, Das 2006, Vivanco-Dominguez 2006, Giorgi 2011, McFeeters 2012, Ito 2012]; peptidyl-tRNA hydrolase [Menez 2001, Das 2006, Vivanco-Dominguez 2006, Giorgi 2011, Sharma 2014, McFeeters 2012, Ito 2012]; Pth1 (isoform) [Sharma 2014]; Pth2 (isoform) [Sharma 2014]

References:
[Paulin 1968] Paulin, D.; Yot, P.; Chapeville, F. Enzymatic hydrolysis of N-substituted aminoacyl-tRNA (1968), FEBS Lett., 1, 163-165.
[Vogel 1971] Vogel, Z.; Vogel, T.; Zamir, A.; Elson, D. The protection by 70 S ribosomes of N-acyl-aminoacyl-tRNA against cleavage by peptidyl-tRNA hydrolase and its use to assay ribosomal association (1971), Eur. J. Biochem., 21, 582-592.
[de Pereda 2003] de Pereda, J.M.; Waas, W.F.; Jan, Y.; Ruoslathi, E.; Schimmel, P.; Pascual, J. Crystral structure of a human peptidyl-tRNA hydrolase eveals a new fold and suggests basis for a bifunctional activity (2003), J. Biol. Chem., 279, 8111-8115.
[Fromant 2003] Fromant, M.; Ferri-Fioni, M.L.; Plateau, P.; Blanquet, S. Peptidyl-tRNA hydrolase from Sulfolobus solfataricus (2003), Nucleic Acids Res., 31, 3227-3235.
[Refugio Garcia-Villegas 1991] Refugio Garcia-Villegas, M.; De La Vega, F.; Galindo, J.M.; Segura, M.; Buckingham, R.H.; Guarneros, G. Peptidyl-tRNA hydrolase is involved in lambda inhibition of host protein synthesis (1991), EMBO J., 10, 3549-3555.
[Dutka 1993] Dutka, S.; Meinnel, T.; Lazennec, C.; Mechulam, Y.; Blanquet, S. Role of the 1-72 base pair in tRNAs for the activity of Escherichia coli peptidyl-tRNA hydrolase (1993), Nucleic Acids Res., 21, 4025-4030.
[Schmitt 1997a] Schmitt, E.; Mechulam, Y.; Fromant, M.; Plateau, P.; Blanquet, S. Crystal structure at 1.2 A resolution and active site mapping of Escherichia coli peptidyl-tRNA hydrolase (1997), EMBO J., 16, 4760-4769.
[Schmitt 1997b] Schmitt, E.; Fromant, M.; Plateau, P.; Mechulam, Y.; Blanquet, S. Crystallization and preliminary X-ray analysis of Escherichia coli peptidyl-tRNA hydrolase (1997), Proteins Struct. Funct. Genet., 28, 135-136.
[Goodall 2004] Goodall, J.J.; Chen, G.J.; Page, M.G. Essential role of histidine 20 in the catalytic mechanism of Escherichia coli peptidyl-tRNA hydrolase (2004), Biochemistry, 43, 4583-4591.
[Menez 2001] Menez, J.; Remy, E.; Buckingham, R.H. Suppression of thermosensitive peptidyl-tRNA hydrolase mutation in Escherichia coli by gene duplication (2001), Microbiology, 147, 1581-1589.
[Fromant 2005a] Fromant, M.; Scvhmitt, E.; Mechulam, Y.; Lazennec, C.; Plateau, P.; Blanquet, S. Crystal structure at 1.8 A resolution and identification of active site residues of Sulfolobus solfataricus peptidyl-tRNA hydrolase (2005), Biochemistry, 44, 4292-4301.
[Singh 2004] Singh, N.S.; Varshney, U. A physiological connection between tmRNA and peptidyl-tRNA hydrolase functions in Escherichia coli (2004), Nucleic Acids REs., 32, 6028-2037.
[Fromant 2005b] Fromant, M.; Schmitt, E.; Mechulam, Y.; Lazennec, C.; Plateau, P.; Blanquet, S. Crystal structure at 1.8 A resolution and identification of active site residues of Sulfolobus solfataricus peptidyl-tRNA hydrolase (2005), Biochemistry, 44, 4294-4301.
[Das 2006] Das, G.; Varshney, U. Peptidyl-tRNA hydrolase and its critical role in protein biosynthesis (2006), Microbiology, 152, 2191-2195.
[Vivanco-Dominguez 2006] Vivanco-Dominguez, S.; Cruz-Vera, L.R.; Guarneros, G. Excess of charged tRNALys maintains low levels of peptidyl-tRNA hydrolase in pth(Ts) mutants at a non-permissive temperature (2006), Nucleic Acids Res., 34, 1564-1570.
[Giorgi 2011] Giorgi, L.; Plateau, P.; O'Mahony, G.; Aubard, C.; Fromant, M.; Thureau, A.; Grotli, M.; Blanquet, S.; Bontems, F. NMR-based substrate analog docking to Escherichia coli peptidyl-tRNA hydrolase (2011), J. Mol. Biol., 412, 619-633.
[Sharma 2014] Sharma, S.; Kaushik, S.; Sinha, M.; Kushwaha, G.S.; Singh, A.; Sikarwar, J.; Chaudhary, A.; Gupta, A.; Kaur, P.; Singh, T.P. Structural and functional insights into peptidyl-tRNA hydrolase (2014), Biochim. Biophys. Acta, 1844, 1279-1288.
[McFeeters 2012] McFeeters, H.; Gilbert, M.J.; Thompson, R.M.; Setzer, W.N.; Cruz-Vera, L.R.; McFeeters, R.L. Inhibition of essential bacterial peptidyl-tRNA hydrolase activity by tropical plant extracts (2012), Nat. Prod. Commun., 7, 1107-1110.
[Ito 2012] Ito, K.; Murakami, R.; Mochizuki, M.; Qi, H.; Shimizu, Y.; Miura, K.; Ueda, T.; Uchiumi, T. Structural basis for the substrate recognition and catalysis of peptidyl-tRNA hydrolase (2012), Nucleic Acids Res., 40, 10521-10531.